Reaction: 4-carboxybenzyl alcohol + O2 = 4-Acetylbenzoic acid + H2O2
Not balanced or not checked.
Compounds:
- 4-carboxybenzyl alcohol (MNXM10177; chebi:189046), C8H7O3, charge -1, SMILES O=C([O-])C1=CC=C(CO)C=C1
- O2 (MNXM735438; chebi:15379), O2, charge 0, SMILES O=O
- 4-Acetylbenzoic acid (MNXM166306; sabiorkM:25145), C9H8O3, charge 0, SMILES CC(=O)C1=CC=C(C(=O)O)C=C1
- H2O2 (MNXM732620; chebi:16240), H2O2, charge 0, SMILES [H]OO[H]

The same reaction in each source database:
- SABIO-RK: O2 + 4-Hydroxymethylbenzoic acid = H2O2 + 4-Acetylbenzoic acid

Names: aryl-alcohol oxidase
EC numbers: 1.1.3.7 (aryl-alcohol oxidase)
Source identifiers: SABIO-RK 10293
MetaNetX MNXR129592
